Organism: Homo sapiens

Complexes listed under this subunit:
1. [this subunit] x4 [PDB; PDB:2w4r, PDB:3eqt]

Subunit: DHX58